MNXR184414: reaction in the MetaNetX namespace

Reaction: 11 diphosphate + 12 H(+) + ferribactin + 11 AMP + H2O = 2 N5-formyl-N5-hydroxy-L-ornithine + L-lysine + 2 L-threonine + 11 ATP + 2 L-serine + L-arginine + L-glutamate + L-tyrosine + L-2,4-diaminobutanoate
Mass and charge balanced.

The same reaction in each source database:
- ModelSEED rxn42091: 11 ATP + L-Glutamate + L-Lysine + L-Arginine + 2 L-Serine + L-Tyrosine + 2 L-Threonine + L-2,4-Diaminobutyrate + 2 N5-formyl-N5-hydroxy-L-ornithine = H2O + 11 PPi + 11 AMP + 22 H+ + ferribactin
